Ortholog: tRNA Asp
KEGG ortholog K14221
Symbol: tRNA-Asp

[Pathways]
  Aminoacyl-tRNA biosynthesis (map00970)

[Functional classification]
  KEGG Orthology (KO) > Brite Hierarchies > RNA family > Non-coding RNAs
  Non-coding RNAs > Transfer RNA

[Genes in model organisms]
  Homo sapiens (human): TRD-GTC2-5, TRD-GTC2-4, TRD-GTC2-6, TRD-GTC3-1, TRD-GTC1-1, TRD-GTC2-2, TRD-GTC2-8, TRD-GTC2-3, TRD-GTC2-7, TRD-GTC2-9, TRD-GTC2-10, TRD-GTC2-11, TRD-GTC2-1, MT-TD
  Mus musculus (house mouse): mt-Td
  Drosophila melanogaster (fruit fly): trnD
  Caenorhabditis elegans (nematode): C06G1.11, C06G1.15, C06G1.t2, C06G1.t3, C06G1.t4, C35E7.t1, F22F1.5, F22F1.7, F22F1.t1, F22F1.t3, F22F1.t5, F22F1.t9, F28F8.12, F28F8.t3, F38G1.t2, F41A4.3, F41A4.t1, F52H2.t1, F59C12.7, F59C12.t2, K02D7.8, K02D7.t1, K03H6.t1, K10C8.t1, R03E1.t2, R04D3.t2, T14F9.t1, T25E4.t1, W06G6.18, W06G6.19, W06G6.t1, W06G6.t2, W06G6.t3, CELE_Y105C5B.1415, Y105C5B.t1, Y105C5B.t4, Y54G2A.65, Y54G2A.70, Y54G2A.t1, Y54G2A.t2, Y54G2A.t3, Y54G2A.t4, Y54G2A.t5
  Saccharomyces cerevisiae (budding yeast): YNCB0016W, YNCD0012W, YNCG0021W, YNCG0023C, YNCI0008C, YNCI0010C, YNCJ0006W, YNCJ0012W, YNCJ0013C, YNCJ0026W, YNCK0018C, YNCL0008W, YNCL0040W, YNCM0024W, YNCN0008C, YNCO0019W, tD(GUC)Q
  Arabidopsis thaliana (thale cress): AT1G03515, AT1G17660, AT1G18430, AT1G20210, AT1G43820, AT1G49020, AT1G73900, AT1G75070, AT1G76000, AT2G07743, AT2G33650, AT2G33660, AT2G39860, AT3G02335, AT3G13335, AT3G27555, AT3G51265, AT3G52765, AT3G59926, AT5G05945, AT5G14495, AT5G15815, AT5G21378, AT5G32017, AT5G40545, AT5G59055, trnD, trnD(GTC)
  Escherichia coli K-12 MG1655: aspU, aspV, aspT
  Bacillus subtilis subsp. subtilis 168: trnY-Asp, trnE-Asp, trnD-Asp, trnB-Asp
  Rattus norvegicus (rat): Trnd
  Danio rerio (zebrafish): trnad-guc, mt-td
  Schizosaccharomyces pombe (fission yeast): SPOM_SPCTRNAASP.05, SPOM_SPCTRNAASP.06, SPOM_SPCTRNAASP.07, SPOM_SPCTRNAASP.08, SPOM_SPBTRNAASP.04, SPOM_SPATRNAASP.01, SPOM_SPATRNAASP.02, ScpofMt21
  Oryza sativa japonica (Japanese rice): OrsajCt134, trnD
  Mycobacterium tuberculosis H37Rv: aspT
  Pseudomonas aeruginosa PAO1: PA1804.1, PA3094.1, PA3094.2, PA3262.1
  Synechocystis sp. PCC 6803: trnD-GUC

[References]
  Horiuchi T et al. A newly discovered tRNA(1Asp) gene (aspV) of Escherichia coli K12. Mol Gen Genet 206:356-7 (1987) PMID:3295485
  Wang M et al. A deafness-associated tRNAAsp mutation alters the m1G37 modification, aminoacylation and stability of tRNAAsp and mitochondrial function. Nucleic Acids Res 44:10974-10985 (2016) doi:10.1093/nar/gkw726
